GMP biosynthesis via salvage pathway in Agrobacterium fabrum (strain C58 / ATCC 33970) (Agrobacterium tumefaciens (strain C58))

Class: Purine metabolism

Sub-pathway: GMP from guanine
Step 1 of 1: Xanthine-guanine phosphoribosyltransferase, gene gpt (Atu1731), UniProt Q8UEM6, EC 2.4.2.-, 2.4.2.22
  guanine + 5-phospho-alpha-D-ribose 1-diphosphate => GMP + diphosphate [RHEA:25424]
  xanthine + 5-phospho-alpha-D-ribose 1-diphosphate => XMP + diphosphate [RHEA:10800]
  hypoxanthine + 5-phospho-alpha-D-ribose 1-diphosphate => IMP + diphosphate [RHEA:17973]
  Cofactors: Mg(2+)
  Location: Cell inner membrane; Peripheral membrane protein
  Evidence for the pathway: by sequence model
